Pathway: Flavonoid metabolism
Organism: Chrysosplenium americanum (American golden saxifrage)

Class: Flavonoid metabolism

Member: Flavonoid 3'-O-methyltransferase FOMT, gene FOMT1, UniProt Q42654, EC 2.1.1.-
  3',5-dihydroxy-3,4',7-trimethoxyflavone + S-adenosyl-L-methionine => 5-hydroxy-3,7,3',4'-tetramethoxyflavone + S-adenosyl-L-homocysteine + H(+) [RHEA:61032] PMID:15499381, PMID:9002616, PMID:9747535
  Regulation: Inhibited by nickel (NiCl(2) and NiSO(4)) and para-chloromercuribenzoate.
  Function: Catalyzes the 3'- or 5'-O-methylation of partially methylated flavonols, but does not accept quercetin or caffeate as substrates for methylation.
  Evidence for the pathway: curator inference
Member: Flavone 3'-O-methyltransferase OMT1, gene OMT1, UniProt P59049, EC 2.1.1.42
  (E)-5-hydroxyferulate + S-adenosyl-L-methionine => (E)-sinapate + S-adenosyl-L-homocysteine + H(+) [RHEA:60952] PMID:9514654
  luteolin + S-adenosyl-L-methionine => chrysoeriol + S-adenosyl-L-homocysteine + H(+) [RHEA:14589] PMID:9514654
  quercetin + S-adenosyl-L-methionine => isorhamnetin + S-adenosyl-L-homocysteine + H(+) [RHEA:60944] PMID:9514654
  (E)-caffeate + S-adenosyl-L-methionine => (E)-ferulate + S-adenosyl-L-homocysteine + H(+) [RHEA:20225] PMID:9514654
  a 3'-hydroxyflavone + S-adenosyl-L-methionine => a 3'-methoxyflavone + S-adenosyl-L-homocysteine + H(+) [RHEA:55332] PMID:9514654
  Evidence for the pathway: curator inference
Member: Flavone 3'-O-methyltransferase OMT2, gene OMT2, UniProt Q42653, EC 2.1.1.42
  (E)-5-hydroxyferulate + S-adenosyl-L-methionine => (E)-sinapate + S-adenosyl-L-homocysteine + H(+) [RHEA:60952] PMID:9514654
  luteolin + S-adenosyl-L-methionine => chrysoeriol + S-adenosyl-L-homocysteine + H(+) [RHEA:14589] PMID:9514654
  quercetin + S-adenosyl-L-methionine => isorhamnetin + S-adenosyl-L-homocysteine + H(+) [RHEA:60944] PMID:9514654
  (E)-caffeate + S-adenosyl-L-methionine => (E)-ferulate + S-adenosyl-L-homocysteine + H(+) [RHEA:20225] PMID:9514654
  a 3'-hydroxyflavone + S-adenosyl-L-methionine => a 3'-methoxyflavone + S-adenosyl-L-homocysteine + H(+) [RHEA:55332] PMID:9514654
  Evidence for the pathway: curator inference
